MNXR119674: reaction in the MetaNetX namespace

Reaction: 2-(dihydroxymethyl)furan (MNXM147715) = furfural (MNXM54039) + H2O (WATER)
Mass and charge balanced.

The same reaction in each source database:
- MetaCyc RXN-15854: furfural + H2O => 2-(dihydroxymethyl)furan
- ModelSEED rxn43364: H2O + Furfural = 2-(dihydroxymethyl)furan
